Causal activity model. Organism: Mus musculus.

1. activity of Nppa [PMID 23981445]
   part of: negative regulation of blood pressure [PMID 23981445]

Gene products: Nppa

Model: Nppa Pubmed: 23981445 Cailey